LINC00484 (Homo sapiens): relations recorded in Comparative Toxicogenomics Database

LINC00484 is affected by S-(1,2-dichlorovinyl)-L-cysteine [PMID 35811015]; benzo[a]pyrene [PMID 32234424]; lipopolysaccharide [PMID 35811015].